Pathway: Monobactam biosynthesis
KEGG reference pathway map00261
Class: Metabolism > Biosynthesis of other secondary metabolites

Monobactams are beta-lactam antibiotics containing a monocyclic beta-lactam nucleus, which is structurally different from penicillin and cephalosporin core structures with another fused ring. This diagram shows biosynthesis of nocardicin A, a naturally occurring monobactam, via the pentapeptide formed by condensation of L-4-hydroxyphenylglycine (L-pHPG), L-arginine and L-serine. Other naturally occurring monobactams are also shown but the biosynthetic pathway is not yet fully characterized. Sulfazecin and other 3-aminomonobactamic acid derivatives are derived from serine or threonine, and tabtoxinine-beta-lactam is a phytotoxin. Aztreonam, a synthetic monobactam originally isolated as SQ 26,180 from Chromobacterium violaceum, is the first clinically used monobactam.

[Nocardicin A biosynthesis, L-pHPG + arginine + serine => nocardicin A (module M00736)]
1. L-4-Hydroxyphenylglycine + L-Arginine + L-Serine => Nocardicin G. Reaction R10880: 5 ATP + 3 L-4-Hydroxyphenylglycine + L-Arginine + L-Serine + H2O <=> 5 AMP + 5 Diphosphate + Nocardicin G + L-4-Hydroxyphenylglycyl-L-arginine. Catalysed by MbtH protein (mbtH, nocI, K05375); nocardicin nonribosomal peptide synthetase NocA (nocA, K19102); nocardicin nonribosomal peptide synthetase NocB (nocB, K19103).
2. Nocardicin G => Isonocardicin C. Reaction R10881: S-Adenosyl-L-methionine + Nocardicin G <=> 5'-Methylthioadenosine + Isonocardicin C [EC 2.5.1.38]. Catalysed by isonocardicin synthase (nat, K19104).
3. Reaction R10883: Isonocardicin C <=> Nocardicin C [EC 5.1.1.14]. Catalysed by nocardicin-A epimerase (nocJ, K19105).
4. Nocardicin C => Nocardicin A. Reaction R10882: Nocardicin C + 4 Reduced ferredoxin + 4 H+ + 2 Oxygen <=> Nocardicin A + 4 Oxidized ferredoxin + 3 H2O [EC 1.14.15.43, 1.14.13.-]. Catalysed by nocardicin C N-oxygenase (nocL, K19106).
5. From the product of step 1: Reaction R10903: Nocardicin G <=> Nocardicin E.
6. Nocardicin E => Isonocardicin A. Reaction R03072: S-Adenosyl-L-methionine + Nocardicin E <=> 5'-Methylthioadenosine + Isonocardicin A [EC 2.5.1.38]. Catalysed by isonocardicin synthase (nat, K19104).
7. Reaction R03073: Isonocardicin A <=> Nocardicin A [EC 5.1.1.14]. Catalysed by nocardicin-A epimerase (nocJ, K19105).

[Further reactions]
L-Aspartate => 4-Phospho-L-aspartate. Reaction R00480: ATP + L-Aspartate <=> ADP + 4-Phospho-L-aspartate [EC 2.7.2.4]. Catalysed by aspartate kinase (lysC, K00928); bifunctional aspartokinase / homoserine dehydrogenase 1 (thrA, K12524); bifunctional aspartokinase / homoserine dehydrogenase 2 (metL, K12525); bifunctional diaminopimelate decarboxylase / aspartate kinase (lysAC, K12526). Genes: budding yeast HOM3; Arabidopsis AK3, AK-LYS1, CARAB-AK-LYS, AK-HSDH_I, AK-HSDH_II; E. coli lysC, thrA, metL.
Sulfate => Adenylyl sulfate. Reaction R00529: ATP + Sulfate <=> Diphosphate + Adenylyl sulfate [EC 2.7.7.4]. Catalysed by bifunctional enzyme CysN/CysC (cysNC, K00955); sulfate adenylyltransferase subunit 1 (cysN, K00956); sulfate adenylyltransferase subunit 2 (cysD, K00957); sulfate adenylyltransferase (sat, met3, K00958); 3'-phosphoadenosine 5'-phosphosulfate synthase (PAPSS, K13811). Genes: human PAPSS2, PAPSS1; budding yeast MET3; Arabidopsis APS2, APS1, APS3, APS4; E. coli cysN, cysD.
Pyruvate + L-Aspartate 4-semialdehyde => (2S,4S)-4-Hydroxy-2,3,4,5-tetrahydrodipicolinate. Reaction R10147: L-Aspartate 4-semialdehyde + Pyruvate <=> (2S,4S)-4-Hydroxy-2,3,4,5-tetrahydrodipicolinate + H2O [EC 4.3.3.7]. Catalysed by 4-hydroxy-tetrahydrodipicolinate synthase (dapA, K01714). Genes: Arabidopsis DHDPS2, DHDPS1; E. coli dapA.
(2S,4S)-4-Hydroxy-2,3,4,5-tetrahydrodipicolinate => 2,3,4,5-Tetrahydrodipicolinate. Reaction R04198: 2,3,4,5-Tetrahydrodipicolinate + NAD+ + H2O <=> (2S,4S)-4-Hydroxy-2,3,4,5-tetrahydrodipicolinate + NADH + H+ [EC 1.17.1.8]. Catalysed by 4-hydroxy-tetrahydrodipicolinate reductase (dapB, K00215). Genes: Arabidopsis AT2G44040, AT3G59890; E. coli dapB.
2,3,4,5-Tetrahydrodipicolinate => N-Acetyl-L-2-amino-6-oxopimelate. Reaction R04364: 2,3,4,5-Tetrahydrodipicolinate + Acetyl-CoA + H2O <=> N-Acetyl-L-2-amino-6-oxopimelate + CoA [EC 2.3.1.89, 2.3.1.-]. Catalysed by putative acetyltransferase (tabB, K19107).
(2S,4S)-4-Hydroxy-2,3,4,5-tetrahydrodipicolinate => 2,3,4,5-Tetrahydrodipicolinate. Reaction R04199: 2,3,4,5-Tetrahydrodipicolinate + NADP+ + H2O <=> (2S,4S)-4-Hydroxy-2,3,4,5-tetrahydrodipicolinate + NADPH + H+ [EC 1.17.1.8]. Catalysed by 4-hydroxy-tetrahydrodipicolinate reductase (dapB, K00215). Genes: Arabidopsis AT2G44040, AT3G59890; E. coli dapB.
C20913 => C20914. Reaction R10887: C20913 <=> C20914 + CO2 [EC 4.1.1.-]. Catalysed by decarboxylase (tabA, K19108).
Reaction R10889: C20915 <=> C20916. Catalysed by putative beta-lactam synthetase (tblS, K19109).
Reaction R10890: C20916 <=> Tabtoxin. Catalysed by putative 2-oxoglutarate oxygenase (tblC, K19110).
Tabtoxin => Tabtoxinine-beta-lactam. Reaction R10891: Tabtoxin + H2O <=> Tabtoxinine-beta-lactam + L-Threonine [EC 3.4.-.-]. Catalysed by putative tabtoxin peptidase (tabP, K19111).
Tabtoxinine-beta-lactam => Tabtoxin. Reaction R10892: ATP + Tabtoxinine-beta-lactam + L-Threonine <=> ADP + Orthophosphate + Tabtoxin [EC 6.3.2.-]. Catalysed by L-Amino acid ligase (tblF, tabS, K19112).
Reaction R10895: Tabtoxin <=> Isotabtoxin. Non-enzymatic.
Tabtoxinine-beta-lactam => N1-Acetyl-tabtoxinine-beta-lactam. Reaction R10893: Acetyl-CoA + Tabtoxinine-beta-lactam <=> CoA + N1-Acetyl-tabtoxinine-beta-lactam [EC 2.3.1.-]. Catalysed by acetyltransferase (ttr, K19113).
Reaction R10894: Tabtoxinine-beta-lactam <=> Tabtoxinine-delta-lactam. Non-enzymatic.
L-Tyrosine + 4-Hydroxyphenylglyoxylate => L-4-Hydroxyphenylglycine + 3-(4-Hydroxyphenyl)pyruvate. Reaction R06626: 4-Hydroxyphenylglyoxylate + L-Tyrosine <=> L-4-Hydroxyphenylglycine + 3-(4-Hydroxyphenyl)pyruvate [EC 2.6.1.103]. Catalysed by (S)-3,5-dihydroxyphenylglycine transaminase (hpgT, nocG, K16423).
3-(4-Hydroxyphenyl)pyruvate => (S)-4-Hydroxymandelate. Reaction R06632: 3-(4-Hydroxyphenyl)pyruvate + Oxygen <=> (S)-4-Hydroxymandelate + CO2 [EC 1.13.11.46]. Catalysed by 4-hydroxymandelate synthase (hmaS, nocF, K16421).
(S)-4-Hydroxymandelate => 4-Hydroxyphenylglyoxylate. Reaction R06633: (S)-4-Hydroxymandelate + Oxygen <=> 4-Hydroxyphenylglyoxylate + Hydrogen peroxide [EC 1.1.3.46]. Catalysed by 4-hydroxymandelate oxidase (hmo, nocN, K16422).
Reaction R10884: N-Acetyl-L-2-amino-6-oxopimelate <=> C20911.
Reaction R10885: C20911 <=> C20912.
Reaction R10886: C20912 <=> C20913.
Reaction R10888: C20914 + L-Threonine <=> C20915.

[Other orthologs on the map]
aspartate-semialdehyde dehydrogenase (asd, K00133) [EC 1.2.1.11]: budding yeast HOM2; E. coli asd

[Other compounds on the map]
S-Adenosyl-L-methionine (C00019)
L-Threonine (C00188)
SQ 26180 (C16842)
C20911 (C20911)
C20912 (C20912)
Sulfazecin (C20927)
MM 42842 (C20928)
3alpha-Hydroxy-3-aminoacylmonobactamic acid (C20929)

[Modules]
Nocardicin A biosynthesis, L-pHPG + arginine + serine => nocardicin A (M00736)

[Related pathways]
Alanine, aspartate and glutamate metabolism (map00250)
Glycine, serine and threonine metabolism (map00260)
Lysine biosynthesis (map00300)
Phenylalanine, tyrosine and tryptophan biosynthesis (map00400)
Cephalosporins - parenteral agents (map07012)

[References]
Hamed RB et al. The enzymes of beta-lactam biosynthesis. Nat Prod Rep 30:21-107 (2013) doi:10.1039/c2np20065a
Gunsior M et al. The biosynthetic gene cluster for a monocyclic beta-lactam antibiotic, nocardicin A. Chem Biol 11:927-38 (2004) doi:10.1016/j.chembiol.2004.04.012
Kelly WL and Townsend CA. Mutational analysis and characterization of nocardicin C-9' epimerase. J Biol Chem 279:38220-7 (2004) doi:10.1074/jbc.M405450200
Kelly WL and Townsend CA. Mutational analysis of nocK and nocL in the nocardicin a producer Nocardia uniformis. J Bacteriol 187:739-46 (2005) doi:10.1128/JB.187.2.739-746.2005
Reeve AM et al. Purification, characterization, and cloning of an S-adenosylmethionine-dependent 3-amino-3-carboxypropyltransferase in nocardicin biosynthesis. J Biol Chem 273:30695-703 (1998) PMID:9804844
Kelly WL and Townsend CA. Role of the cytochrome P450 NocL in nocardicin A biosynthesis. J Am Chem Soc 124:8186-7 (2002) doi:10.1021/ja025926g
Hubbard BK et al. Biosynthesis of L-p-hydroxyphenylglycine, a non-proteinogenic amino acid constituent of peptide antibiotics. Chem Biol 7:931-42 (2000) doi:10.1016/S1074-5521(00)00043-0
Gaudelli NM et al. beta-Lactam formation by a non-ribosomal peptide synthetase during antibiotic biosynthesis. Nature 520:383-7 (2015) doi:10.1038/nature14100
Gaudelli NM and Townsend CA. Epimerization and substrate gating by a TE domain in beta-lactam antibiotic biosynthesis. Nat Chem Biol 10:251-8 (2014) doi:10.1038/nchembio.1456
Davidsen JM and Townsend CA. In vivo characterization of nonribosomal peptide synthetases NocA and NocB in the biosynthesis of nocardicin A. Chem Biol 19:297-306 (2012) doi:10.1016/j.chembiol.2011.10.020
Davidsen JM et al. Non-ribosomal propeptide precursor in nocardicin A biosynthesis predicted from adenylation domain specificity dependent on the MbtH family protein NocI. J Am Chem Soc 135:1749-59 (2013) doi:10.1021/ja307710d
O'Sullivan J et al. Biosynthesis of monobactam compounds: origin of the carbon atoms in the beta-lactam ring. Antimicrob Agents Chemother 21:558-64 (1982) PMID:6805424
O'Sullivan J et al. Sulfur metabolism in the biosynthesis of monobactams. Antimicrob Agents Chemother 23:598-602 (1983) PMID:6859838
Kinscherf TG and Willis DK. The biosynthetic gene cluster for the beta-lactam antibiotic tabtoxin in Pseudomonas syringae. J Antibiot (Tokyo) 58:817-21 (2005) doi:10.1038/ja.2005.109
Wencewicz TA and Walsh CT. Pseudomonas syringae self-protection from tabtoxinine-beta-lactam by ligase TblF and acetylase Ttr. Biochemistry 51:7712-25 (2012) doi:10.1021/bi3011384
Arai T et al. L-amino acid ligase from Pseudomonas syringae producing tabtoxin can be used for enzymatic synthesis of various functional peptides. Appl Environ Microbiol 79:5023-9 (2013) doi:10.1128/AEM.01003-13
Engst K and Shaw PD. Identification of a lysA-like gene required for tabtoxin biosynthesis and pathogenicity in Pseudomonas syringae pv. tabaci strain PTBR2.024. Mol Plant Microbe Interact 5:322-9 (1992) PMID:1515668
Liu L and Shaw PD. Characterization of dapB, a gene required by Pseudomonas syringae pv. tabaci BR2.024 for lysine and tabtoxinine-beta-lactam biosynthesis. J Bacteriol 179:507-13 (1997) PMID:8990304
Liu L and Shaw PD. A possible role for acetylated intermediates in diaminopimelate and tabtoxinine-beta-lactam biosynthesis in Pseudomonas syringae pv. tabaci BR2.024. J Bacteriol 179:5922-7 (1997) PMID:9294453
Unkefer CJ et al. The biosynthesis of tabtoxinine-beta-lactam. Use of specifically 13C-labeled glucose and 13C NMR spectroscopy to identify its biosynthetic precursors. J Biol Chem 262:4994-9 (1987) PMID:2881927
PubMed ids linked to this entry: 11137816, 12105888, 1515668, 15252031, 15271351, 15629944, 16506699, 22365611, 22994681, 23135477, 23330869, 23770908, 24531841, 25624104, 2881927, 6805424, 6859838, 9804844, 8990304, 9294453
